MNXR121989: flavone synthase II

Reaction: luteolin + an oxidized flavin + 2 H2O = (S)-eriodictyol + a reduced flavin + O2
Not balanced or not checked.
Compounds:
- luteolin (MNXM1086; chebi:57545), C15H9O6, charge -1, SMILES O=C1C=C(C2=CC(O)=C(O)C=C2)OC2=CC([O-])=CC(O)=C12
- an oxidized flavin (MNXM729100; chebi:60531), C12H8N4O2*, charge -1, SMILES [*]N1C2=CC(C)=C(C)C=C2N=C2C(=O)[N-]C(=O)N=C21
- H2O (WATER; mnx:WATER), H2O, charge 0, SMILES [H]O[H]
- (S)-eriodictyol (MNXM1326; chebi:28412), C15H12O6, charge 0, SMILES O=C1C[C@@H](C2=CC(O)=C(O)C=C2)OC2=C1C(O)=CC(O)=C2
- a reduced flavin (MNXM728238; chebi:62787), C12H11N4O2*, charge 0, SMILES [*]N1C2=CC(C)=C(C)C=C2NC2=C1NC(=O)NC2=O
- O2 (MNXM735438; chebi:15379), O2, charge 0, SMILES O=O
EC numbers: 1.14.19.76 (flavone synthase II)

The same reaction in each source database:
- MetaCyc RXN-7653: (2S)-eriodictyol + a reduced [NADPH-hemoprotein reductase] + dioxygen => luteolin + an oxidized [NADPH-hemoprotein reductase] + 2 H2O
